# Nedaplatin (JAN/INN)
KEGG drug D01416
Also called: Aqupla (TN)

[Properties]
  Formula: C2H8N2O3Pt
  Exact mass: 303.0183
  Mol weight: 303.18

[Efficacy]
  Antineoplastic, Cell growth inhibitor

[Targets]
  DNA

[Class]
  Antineoplastic
  DG01679  Platinum compound

[Classification]
  Therapeutic category of drugs in Japan > 4  Agents affecting cellular function > 42  Antineoplastics > 429  Miscellaneous > 4291  Other Antitumors
  Drug groups > Antineoplastic > DG01679  Platinum compound

[Comment]
  Platinum compound
  DNA alkylator
  Same as: C12862
  Therapeutic category: 4291
  Product: D01416<JP>

[Cross-references]
  CAS: 95734-82-0
  PubChem: 7848479
  NIKKAJI: J1.844.106C
